Organism: Paenibacillus sp. JDR-2
Source: RegPrecise 3
Regulator type: Transcription factor
Regulation mode: repressor (activator)
Size: 2 genes in 2 operons
Method: comparative genomics reconstruction; positions are relative to the first gene's start codon

Regulated operons:
Operon yisV
  Site: CCATCCAAATGGTTGGCCCGCATACCAACCA at -60 (score -1.3)
  yisV (Pjdr2_2789): Transcriptional regulator, GntR (GabR/MocR) family
Operon yisU
  Site: TGGTTGGTATGCGGGCCAACCATTTGGATGG at -97 (score 6.4)
  yisU (Pjdr2_2788): Hypothetical efflux transporter, LysE family

Regulon: YdfD/YisV regulon
Biological process: Metabolite transport
Regulator family: GntR/MocR
Regulator locus tag: Pjdr2_2789
Regulog: YdfD/YisV - Bacillales
